Pyridoxine Metabolism in Saccharomyces cerevisiae
Subsystem of Herrgård2008_MetabolicNetwork_Yeast (BioModels MODEL0072364382), a genome-scale metabolic model of Saccharomyces cerevisiae. It holds 9 reactions.

reaction | equation | compartment | EC | gene rule | PMID
981: O-Phospho-4-hydroxy-L-threonine:2-oxoglutarate aminotransferase | L-Glutamate + 2-Oxo-3-hydroxy-4-phosphobutanoate <=> 2-Oxoglutarate + O-Phospho-4-hydroxy-L-threonine | cytoplasm | 2.6.1.52 | - | -
1112: pyridoxine kinase | ATP + Pyridoxine <=> ADP + H+ + Pyridoxine 5'-phosphate | cytoplasm | - | - | -
1011: pyridoxine 5'-phosphate oxidase | O2 + Pyridoxine 5'-phosphate <=> Hydrogen peroxide + Pyridoxal 5'-phosphate | cytoplasm | 1.4.3.5 | - | -
1109: pyridoxamine 5'-phosphate oxidase | H2O + O2 + Pyridoxamine 5'-phosphate <=> Hydrogen peroxide + Ammonium + Pyridoxal 5'-phosphate | cytoplasm | 1.4.3.5 | - | -
1111: pyridoxal kinase | ATP + Pyridoxal <=> ADP + H+ + Pyridoxal 5'-phosphate | cytoplasm | - | - | -
1113: pyridoxine oxidase | O2 + Pyridoxine <=> Hydrogen peroxide + Pyridoxal | cytoplasm | 1.4.3.5 | - | -
1115: pyridoxal oxidase | 2 H2O + Ammonium + 0.5 O2 + Pyridoxal <=> 2 Hydrogen peroxide + Pyridoxamine | cytoplasm | 1.4.3.5 | - | -
768: hypothetical enyme | H2O + Pyridoxamine 5'-phosphate <=> Phosphate + Pyridoxamine | cytoplasm | - | - | -
1110: pyridoxamine kinase | ATP + Pyridoxamine <=> ADP + H+ + Pyridoxamine 5'-phosphate | cytoplasm | - | - | -